how does salmonella hijack a cell

Organism: Homo sapiens
Source: BioCarta (as imported by the Pathway Interaction Database) salmonellapathway

Outcomes:
- lamellipodium assembly: activators (+): SipA
- lamellipodium assembly: activators (+): SipC
- lamellipodium assembly: activators (+): ARP2/3 {active}

Steps (the source gives no order; links and order are inferred where one step's product is used by another):

Step 1. Transport
Inputs: SopB [extracellular region]
Outputs: SopB [cytoplasm]
Next: step 2

Step 2.
Inputs: PIP2
Outputs: PIP2 {active}
Catalysed by: SopB [cytoplasm]
Where:
  PIP2 {active} = PIP2
Next: step 3

Step 3.
Inputs: cdc42
Outputs: cdc42 {active}
Catalysed by: PIP2 {active}
Next: step 7

Step 4. Transport
Inputs: SopE [extracellular region]
Outputs: SopE [cytoplasm]
Next: step 6, step 8

Step 5. Transport
Inputs: SptP [extracellular region]
Outputs: SptP [cytoplasm]
Next: step 6, step 8

Step 6.
Inputs: cdc42
Outputs: cdc42 {active}
Catalysed by: SopE [cytoplasm]
Inhibited by: SptP [cytoplasm]
Next: step 7

Step 7.
Inputs: WASP (WASL)
Outputs: WASP (WASL) {active}
Catalysed by: cdc42 {active}
Next: step 12

Step 8.
Inputs: RAC1 + gtp
Outputs: RAC1 {active} + guanosine diphosphate
Catalysed by: SopE [cytoplasm]
Inhibited by: SptP [cytoplasm]
Next: step 9, step 11

Step 9.
Inputs: WAVE (WASF1)
Outputs: WAVE (WASF1) {active}
Catalysed by: RAC1 {active}
Next: step 10

Step 10.
Inputs: ARP2/3
Outputs: ARP2/3 {active}
Catalysed by: WAVE (WASF1) {active}
Where:
  ARP2/3 = complex of ARP2 (ACTR2), ARPC4, ARPC2, ARP3 (ACTR3), ARPC3, ARPC1A, ARPC1B
  ARP2/3 {active} = complex of ARP2 (ACTR2), ARPC4, ARPC2, ARP3 (ACTR3), ARPC3, ARPC1A, ARPC1B
Next: lamellipodium assembly

Step 11.
Inputs: WASP (WASL)
Outputs: WASP (WASL) {active}
Catalysed by: RAC1 {active}
Next: step 12

Step 12.
Inputs: ARP2/3
Outputs: ARP2/3 {active}
Catalysed by: WASP (WASL) {active}
Next: lamellipodium assembly

Step 13. Transport
Inputs: SipA [extracellular region]
Outputs: SipA [cytoplasm]
Next: step 14

Step 14. Transport
Inputs: SipA [cytoplasm]
Outputs: SipA
Next: lamellipodium assembly

Step 15. Transport
Inputs: SipC [extracellular region]
Outputs: SipC [cytoplasm]
Next: step 16

Step 16. Transport
Inputs: SipC [cytoplasm]
Outputs: SipC
Next: lamellipodium assembly

Step 17. Transport
Inputs: SipB [extracellular region]
Outputs: SipB [cytoplasm]
Next: step 18

Step 18. Transport
Inputs: SipB [cytoplasm]
Outputs: SipB

Step 19. Transport
Inputs: salmonella [extracellular region]
Outputs: salmonella [cytoplasm]
Activators (+): the process lamellipodium assembly

Participating genes (11): ACTR2, ACTR3, ARPC1A, ARPC1B, ARPC2, ARPC3, ARPC4, CDC42, RAC1, WASF1, WASL